MNXR149027: R04910

Reaction: H(+) + 5-(3-carboxy-3-oxoprop-1-en-1-yl)-4-hydroxy-6-oxo-1,6-dihydropyridine-2-carboxylate + NADPH = 5-(3'-carboxy-3'-oxopropyl)-4,6-dihydroxypicolinate + NADP(+)
Mass and charge balanced.
EC numbers: 1.3.1.-

The same reaction in each source database:
- ModelSEED rxn03361 (R04910): NADPH + H+ + 5-(3'-Carboxy-3'-oxopropenyl)-4,6-dihydroxypicolinate = NADP + 5-(3'-Carboxy-3'-oxopropyl)-4,6-dihydroxypicolinate
